# putrescine
Type: small molecule
Organism: Homo sapiens
Identifier: CHEBI:17148

Targets:
- putrescine (small molecule) up-regulates Proliferation (phenotype) (indirect). PMID 14617280